Cyclosporin A attenuating morphine tolerance through inhibiting NO/ERK signaling pathway in human glioblastoma cell line: the involvement of calcineurin
Cyclosporin A attenuating morphine tolerance through inhibiting NO/ERK signaling pathway in human glioblastoma cell line: the involvement of calcineurin. Asma Rashki, et al. EXCLI J. 2018;17:1137-1151. PMC6341459, F7

. The role of CsA in the attenuation of morphine tolerance. ERK (Extracellular signal-regulated kinases); p-ERK (Phosphorylated ERK); L-NAME (NG-nitro-l-arginine methyl ester); nNOS (Neuronal nitric oxide synthase); MAPK (Mitogen-activated protein kinase).

Automatic matches of the figure's words to Homo sapiens gene names (unchecked): MAPK14, MAPK1, MAPK11, MAPK9, MAPK3, MAPK8, MAPK10, MAPK13, NOS1, MAPK12
